A biochemical reaction

## Equation
L-Threonine <=> D-Threonine

## Compounds
  L-Threonine (C00188, C4H9NO3)
  D-Threonine (C00820, C4H9NO3)

## Substrate-product pairs
  L-Threonine / D-Threonine (RC00527)

## Pathways
  D-Amino acid metabolism (map00470)
  Metabolic pathways (map01100)

The reaction described above: threonine racemase
KEGG reaction R01467

## Enzymes
  threonine racemase (EC 5.1.1.6)

## Cross-references
  RHEA: 13916
